# RIMS-binding protein 3
KEGG ortholog K26225
Symbol: RIMBP3

[Functional classification]
* KEGG Orthology (KO) > Brite Hierarchies > Protein families: genetic information processing > Membrane trafficking
* Membrane trafficking > Exocytosis > Calcium ion-dependent exocytosis > Acrosomal exocytosis proteins

[Genes in model organisms]
* Homo sapiens (human): RIMBP3C, RIMBP3B, RIMBP3
* Mus musculus (house mouse): Rimbp3
* Rattus norvegicus (rat): Rimbp3

[Cross-references]
* GO: 0030156

[References]
* Zhou J et al. RIM-BP3 is a manchette-associated protein essential for spermiogenesis. Development 136:373-82 (2009) PMID:19091768
